Organism: Homo sapiens

Complexes listed under this subunit:
- Kv4.3-KChIP1 channel complex: [this subunit] x2, KCND3 x2 [ComplexPortal, PDB; PMID 21349352, 23280838, 17057713, 14755292; PDB:2nz0, PDB:7w6n, PDB:2NZ0]

Subunit: KCNIP1